# COX-1
Class: enzyme
Family: Cyclooxygenase
Genes: human PTGS1; mouse Ptgs1; rat Ptgs1

Ligands:
1. Approved drug: aspirin (inhibitor, inhibition; pIC50 3.2; human; PMID 19884005)
2. Approved drug: bromfenac (inhibitor, inhibition; pIC50 8.1; human)
3. Approved drug: celecoxib (inhibitor, inhibition; pIC50 4.0-4.8; human; PMID 29031075, 9135032)
4. Approved drug: diclofenac (inhibitor, inhibition; pIC50 7.9; human; PMID 16252917)
5. Approved drug: fenoprofen (inhibitor, inhibition, non-selective; pIC50 6.8; human)
6. Approved drug: flurbiprofen (inhibitor, inhibition, non-selective; pIC50 7.1; human; PMID 10377455)
7. Approved drug: ibuprofen (inhibitor, inhibition; pIC50 5.5; human; PMID 9544212)
8. Approved drug: indomethacin (inhibitor, inhibition, non-selective; pIC50 6.6; human; PMID 29031075)
9. Approved drug: ketoprofen (inhibitor, inhibition, non-selective; pIC50 6.5; human; PMID 18667313)
10. Approved drug: ketorolac (inhibitor, inhibition, non-selective; pIC50 4.5; human; PMID 22091869)
11. Approved drug: ketorolac (inhibitor, inhibition, selective; pIC50 9.7; human; PMID 10377455)
12. Approved drug: meclofenamic acid (inhibitor, inhibition; pIC50 7.3; human; PMID 11844663)
13. Approved drug: mefenamic acid (inhibitor, inhibition; pIC50 4.6; human; PMID 23454516)
14. Approved drug: meloxicam (inhibitor, inhibition; pIC50 4.4; human; PMID 9083488)
15. Approved drug: naproxen (inhibitor, inhibition, non-selective; pIC50 5.5; human; PMID 9057869)
16. Approved drug: nimesulide (inhibitor, inhibition; pIC50 4.8; human; PMID 15993594)
17. Approved drug: oxaprozin (inhibitor, inhibition; pIC50 5.7; human; PMID 9650852)
18. Approved drug: paracetamol (inhibitor, inhibition, non-selective; pKi 3.9; human; PMID 17884974)
19. Approved drug: phenylbutazone (inhibitor, inhibition; pIC50 5.5; human)
20. Approved drug: piroxicam (inhibitor, inhibition; pIC50 5.9; human; PMID 9083488)
21. Approved drug: sulindac (inhibitor, inhibition; pIC50 5.9; human; PMID 20541701)
22. Approved drug: suprofen (inhibitor, inhibition; pIC50 6.2; human; PMID 18667313)
23. (R)-ARN2508 (inhibitor, inhibition; pIC50 5.4; human; PMID 26774927)
24. (S)-ARN2508 (inhibitor, inhibition; pIC50 9.5; human; PMID 26774927)
25. FK-881 (inhibitor, inhibition, selective; pIC50 8.3; human; PMID 21745460)
26. FR122047 (inhibitor, inhibition, selective; pIC50 7.5; human; PMID 10720634)
27. GW406381 (inhibitor, inhibition; pIC50 4.1; human; PMID 15454242)
28. SC-236 (inhibitor, inhibition, non-selective; pIC50 4.8; human; PMID 9135032)
29. SC-236 (inhibitor, inhibition; pIC50 4.8; human; PMID 9135032)
30. SC-560 (inhibitor, inhibition, selective; pIC50 8.1; human; PMID 9789085)
31. SWE101 (inhibitor, inhibition; pIC50 5.9; human; PMID 31436984)
32. compound 12a [PMID: 29031075] (inhibitor, inhibition; pIC50 4.0; human; PMID 29031075)
33. compound 9 [Kumar et al., 2019] (inhibitor, inhibition; pIC50 4.4; sheep; PMID 31445233)
34. naproxcinod (inhibitor, inhibition; human; PMID 19392579)
35. peptide 30 [PMID: 27019010] (inhibitor, inhibition; pIC50 5.2; human; PMID 27019010)